# PDK2, pyruvate dehydrogenase kinase, isozyme 2 (Homo sapiens)

Lipid-related gene in the LIPID MAPS Proteome Database (LMP000514). Gene ID 5164. UniProt Q15119.

Synonyms: PDHK2; PDKII
Alternate names: pyruvate dehydrogenase kinase, isozyme 2; PDH kinase 2; pyruvate dehydrogenase kinase, isoenzyme 2; pyruvate dehydrogenase, lipoamide, kinase isozyme 2, mitochondrial; [Pyruvate dehydrogenase (acetyl-transferring)] kinase isozyme 2, mitochondrial
Map Location: 17q21.33
EC Number: 2.7.11.2
Summary: This gene encodes a member of the pyruvate dehydrogenase kinase family. The encoded protein phosphorylates pyruvate dehydrogenase, down-regulating the activity of the mitochondrial pyruvate dehydrogenase complex. Overexpression of this gene may play a role in both cancer and diabetes. Alternatively spliced transcript variants encoding multiple isoforms have been observed for this gene. [provided by RefSeq, Dec 2010]
Catalytic Activity: ATP + [pyruvate dehydrogenase (acetyl- transferring)] = ADP + [pyruvate dehydrogenase (acetyl- transferring)] phosphate. {ECO
Enzyme Regulation: Activity is enhanced by binding to the pyruvate dehydrogenase subunit DLAT. Inhibited by ADP and pyruvate; these compounds interfere with DLAT binding and thereby inhibit kinase activity. Inhibited by dichloroacetate. Inhibited by AZD7545; this compound interferes with DLAT binding and thereby inhibits kinase activity. {ECO
Function: Kinase that plays a key role in the regulation of glucose and fatty acid metabolism and homeostasis via phosphorylation of the pyruvate dehydrogenase subunits PDHA1 and PDHA2. This inhibits pyruvate dehydrogenase activity, and thereby regulates metabolite flux through the tricarboxylic acid cycle, down-regulates aerobic respiration and inhibits the formation of acetyl-coenzyme A from pyruvate. Inhibition of pyruvate dehydrogenase decreases glucose utilization and increases fat metabolism. Mediates cellular responses to insulin. Plays an important role in maintaining normal blood glucose levels and in metabolic adaptation to nutrient availability. Via its regulation of pyruvate dehydrogenase activity, plays an important role in maintaining normal blood pH and in preventing the accumulation of ketone bodies under starvation. Plays a role in the regulation of cell proliferation and in resistance to apoptosis under oxidative stress. Plays a role in p53/TP53-mediated apoptosis. {ECO
Induction: Down-regulated by insulin. Up-regulated by reactive oxygen species and cigarette smoke extract. Up-regulated by PPARD. {ECO
Similarity: Belongs to the PDK/BCKDK protein kinase family.
Similarity: Contains 1 histidine kinase domain.
Subcellular Location: Mitochondrion matrix.
Subunit: Homodimer, and heterodimer with PDK1. Interacts with the pyruvate dehydrogenase complex subunit DLAT, and is part of the multimeric pyruvate dehydrogenase complex that contains multiple copies of pyruvate dehydrogenase (E1), dihydrolipoamide acetyltransferase (DLAT, E2) and lipoamide dehydrogenase (DLD, E3). {ECO
Tissue Specificity: Expressed in many tissues, with the highest level in heart and skeletal muscle, intermediate levels in brain, kidney, pancreas and liver, and low levels in placenta and lung.
Reactome pathways: Pyruvate metabolism; Pyruvate metabolism and Citric Acid (TCA) cycle; Regulation of pyruvate dehydrogenase (PDH) complex
GO function: ATP binding (IDA); protein homodimerization activity (IPI); protein kinase activity (TAS); protein serine/threonine kinase activity (IEA); pyruvate dehydrogenase (acetyl-transferring) kinase activity (IDA)
GO process: cellular metabolic process (TAS); cellular response to nutrient (ISS); cellular response to reactive oxygen species (IMP); glucose homeostasis (ISS); glucose metabolic process (TAS); insulin receptor signaling pathway (ISS); intrinsic apoptotic signaling pathway by p53 class mediator (IMP); protein phosphorylation (IDA); pyruvate metabolic process (TAS); regulation of acetyl-CoA biosynthetic process from pyruvate (ISS); regulation of cellular ketone metabolic process (ISS); regulation of gluconeogenesis (ISS); regulation of glucose metabolic process (ISS); regulation of pH (ISS); small molecule metabolic process (TAS)
GO component: mitochondrial matrix (TAS); mitochondrial pyruvate dehydrogenase complex (ISS)
Domains: Branched-chain alpha-ketoacid dehydrogenase kinase/Pyruvate dehydrogenase kinase, N-terminal; Histidine kinase-like ATPase, C-terminal domain; Signal transduction histidine kinase, core